MNXR205854: reaction in the MetaNetX namespace

Reaction: PMF (MNXM01) [side 1] + 4-methylpentanoate (MNXM57849) [side 1] = PMF (MNXM01) [side 2] + 4-methylpentanoate (MNXM57849) [side 2]
Mass and charge balanced. Transport between compartments.
Compounds:
- PMF (MNXM01; mnx:PMF), H, charge 1, SMILES [H+]
- 4-methylpentanoate (MNXM57849; chebi:74904), C6H11O2, charge -1, SMILES CC(C)CCC(=O)[O-]

The same reaction in each source database:
- VMH ISOCAPRt2r: h [extracellular] + Isocaproate [extracellular] => h [cytosol] + Isocaproate [cytosol]
- VMH ISOCAPRt2rpp: h [periplasm] + Isocaproate [periplasm] => h [cytosol] + Isocaproate [cytosol]
